C1y-C1z:*-C8y:C1b+C1y+O2x-C1x+C1y+O2x; C8x-C8y:*-C1z:C8x+C8y-C8x+C8y
KEGG reaction class RC02329 (atom-type changes at the reaction centre, the different atoms and the matched atoms)

## Substrate-product pairs
  Dehypoxanthine futalosine / Cyclic dehypoxanthine futalosine

## Reactions
  Dehypoxanthine futalosine + S-Adenosyl-L-methionine <=> Cyclic dehypoxanthine futalosine + 5'-Deoxyadenosine + L-Methionine (R08588)

## Pathways
  Ubiquinone and other terpenoid-quinone biosynthesis (rn00130)
  Metabolic pathways (rn01100)
  Biosynthesis of secondary metabolites (rn01110)
  Biosynthesis of cofactors (rn01240)

## Orthologs
  cyclic dehypoxanthinyl futalosine synthase [EC:1.21.98.1] (K11784)
